Reaction: isoflavone (MNXM727228) + [Reduced NADPH---hemoprotein reductase] (MNXM728239) + O2 (MNXM735438) = [Oxidized NADPH---hemoprotein reductase] (MNXM729103) + 2'-Hydroxyisoflavone (MNXM734519) + H2O (WATER)
Not balanced or not checked.
Compounds:
- isoflavone (MNXM727228; chebi:18220), C15H10O2, charge 0, SMILES O=C1C(C2=CC=CC=C2)=COC2=C1C=CC=C2
- [Reduced NADPH---hemoprotein reductase] (MNXM728239; keggC:C03024)
- O2 (MNXM735438; chebi:15379), O2, charge 0, SMILES O=O
- [Oxidized NADPH---hemoprotein reductase] (MNXM729103; keggC:C03161)
- 2'-Hydroxyisoflavone (MNXM734519; keggC:C02921), C15H10O3, charge 0, SMILES O=C1C(C2=C(O)C=CC=C2)=COC2=C1C=CC=C2
- H2O (WATER; mnx:WATER), H2O, charge 0, SMILES [H]O[H]

The same reaction in each source database:
- KEGG: Isoflavone + [Reduced NADPH---hemoprotein reductase] + Oxygen <=> 2'-Hydroxyisoflavone + [Oxidized NADPH---hemoprotein reductase] + H2O

Names: isoflavone,[reduced NADPH---hemoprotein reductase]:oxygen oxidoreductase (2'-hydroxylating); isoflavone 2'-hydroxylase
EC numbers: 1.14.14.90 (isoflavone 2'-hydroxylase)
Source identifiers: KEGG R07371
MetaNetX MNXR151906
